A compound

Properties:
  Formula: C20H22O3
  Exact mass: 310.1569
  Mol weight: 310.39

Name of this compound: 7-Methoxy-2,2,4-trimethyl-3-(4-methoxyphenyl)-2H-1-benzopyran
KEGG compound C15060

Cross-references:
  PubChem: 17396057
  ChEBI: 79580
  NIKKAJI: J2.791.792E
